DOCK11 (dedicator of cytokinesis 11)
Signalling relations curated in SPIKE. Organism: Homo sapiens.

Member of: RhoGEFs (family); GEFs (family)
Upstream: MYC inhibits (-) DOCK11 by transcription regulation. MYC putative target genes [Zeller 2006, PMID 17093053]
Upstream: ATM regulates (effect not stated) DOCK11 by phosphorylation [Matsuoka 2007, PMID 17525332]